Transferrin-based radiolabeled probe predicts the sensitivity of human renal cancer cell lines to ferroptosis inducer erastin
Transferrin-based radiolabeled probe predicts the sensitivity of human renal cancer cell lines to ferroptosis inducer erastin. Yuki Shibata, et al. Biochem Biophys Rep. 2021 Jul;26:100957. PMC7910409, F1

Synthetic pathway for the 68Ga-NOTA-hTf.The synthesis of 68Ga-NOTA-hTf was carried out in three reaction steps. Human-apo-transferrin and NOTA were conjugated through an isothiocyanate moiety. 68Ga-NOTA-hTf (iron-bound form) was synthesized by reacting 68Ga-NOTA-aTf with an excess amount of ferric citrate.
